Candidate Homo sapiens genes, from OCR of the figure and alias matching: MYD88, NLK, LRP6, LRP5, CTNNB1, GSK3B, RAC1, REL, RELA, PIAS1

Caption: Proposed molecular talking points between TLRs, Wnt, and nuclear factor-κB (NF-κB). The schematic summarizes the suggested interplaying molecular nodes between the different signaling pathways addressed in the present review. (A) According to the literature, TLRs can modulate the activity of Wnt signaling at different points. TLRs can prevent the activation of LRP6, supporting the function of the β-catenin destruction complex, thereby promoting the degradation of β-catenin and blocking the expression of Wnt target genes. In contrast, TLRs can lead, through PI3K and IKKε, to the activation of Akt, causing the inhibition of GSK3β. However, TLR signaling can also lead to NLK activation, which can interact with the Lef member of the TCF/Lef transcription factor. (B) Similarly, Wnt signaling, through its different pathways, can modulate the activity of the TLRs. The non-canonical Wnt/Ca2+pathway can induce, through TAK1, the activation of SOC1 and PIAS1, causing a reduced expression of TLR signal transducers, such as Myd88. Similarly, the non-canonical Wnt/PCP can interact through Rac1/PI3K/Akt with the IKK complex, modulating the activation of NF-κB. In the case of canonical Wnt signaling, direct modulation of the NF-κB through a Wnt-mediated RelA interaction has been demonstrated. Moreover, it has been suggested that β-catenin can block the interaction between NF-κB and CBP/P300, preventing the transcription of NF-κB-target genes. TLR, toll-like receptor; MyD88, myeloid differentiation factor 88; TAK1, transforming growth factor-β-activated kinase-1; IKK, inhibitory NF-κB kinase; NLK, nemo-like kinase; PI3K, phosphatidylinositide-3 kinase; Akt, protein kinase B; LRP6, low-density lipoprotein receptor-related protein 6; GSK3β, glycogen synthase kinase 3 β; TCF/Lef, T-cell factor/lymphoid enhancer factor; PCP, planar cell polarity; Rac1, Ras-related C3 botulinum toxin substrate 1; SOC1, suppressor of cytokine signaling 1; PIAS1, protein inhibitors of activated STAT 1; CBP, CREB-binding protein, RelA, p65 subunit.
Paper: Wnt/TLR Dialog in Neuroinflammation, Relevance in Alzheimer’s Disease. Juan M. Zolezzi, et al. Front Immunol. 2017;8:187. PMC5323396, F3
Pathway figure: Proposed molecular talking points between TLRs, Wnt, and nuclear factorKB (NFKB)
